MNXR159371: 2-lysophosphatidylethanolamine O-acyl transferase (16:1(9Z)/18:3(9Z,12Z,15Z))

Reaction: Phosphatidylethanolamine(16:1(9Z)/18:3(9Z,12Z,15Z)) + CoA = (9Z,12Z,15Z)-octadecatrienoyl-CoA + a 1-acyl-sn-glycero-3-phosphoethanolamine (n-C16:1)
Not balanced or not checked.

The same reaction in each source database:
- BiGG LPEAT_HDE_ALNA_sn2_c (2-lysophosphatidylethanolamine O-acyl transferase (16:1(9Z)/18:3(9Z,12Z,15Z))): Coenzyme A + Phosphatidylethanolamine(16:1(9Z)/18:3(9Z,12Z,15Z)) = Alpha-Linolenoyl-CoA + 1-Acyl-sn-glycero-3-phosphoethanolamine (n-C16:1)
